# Kctd12
Organism: Mus musculus
Protein name: BTB/POZ domain-containing protein KCTD12

Ligands in cell-cell communication lists:
1. gamma-Aminobutyric acid: listed by MEBOCOST; metabolite channel